MNXR154248: Acyl CoA dehydrogenase cis tetradec 5 enoyl CoA

Reaction: Trans cis tetradeca 2 5 dienoyl CoA + FADH2 = Cis tetradec 5 enoyl CoATetradecenoyl CoA n C141d5CoA + FAD
Not balanced or not checked.
Compounds:
- Trans cis tetradeca 2 5 dienoyl CoA (MNXM1094272; biggM:tded5_2_coa)
- FADH2 (MNXM1105762; chebi:58307), C27H33N9O15P2, charge -2, SMILES CC1=CC2=C(C=C1C)N(C[C@H](O)[C@H](O)[C@H](O)COP(=O)([O-])OP(=O)([O-])OC[C@H]1O[C@@H](N3C=NC4=C3N=CN=C4N)[C@H](O)[C@@H]1O)C1=C(N2)C(=O)NC(=O)N1
- Cis tetradec 5 enoyl CoATetradecenoyl CoA n C141d5CoA (MNXM1094273; biggM:tded5coa)
- FAD (MNXM1364149; chebi:57692), C27H33N9O15P2, charge 0, SMILES CC1=CC2=C(C=C1C)N(C[C@H](O)[C@H](O)[C@H](O)COP(=O)(O)OP(=O)(O)OC[C@H]1O[C@@H](N3C=NC4=C3N=CN=C4N)[C@H](O)[C@@H]1O)C1=NC(=O)NC(=O)C1=N2

The same reaction in each source database:
- BiGG ACOAD28f (Acyl CoA dehydrogenase cis tetradec 5 enoyl CoA): Flavin adenine dinucleotide reduced + Trans cis tetradeca 2 5 dienoyl CoA = Flavin adenine dinucleotide oxidized + Cis tetradec 5 enoyl CoATetradecenoyl CoA  n C141d5CoA
